Reduced, PPARalpha leads to Reduced, HSD17B4 activity
Key event relationship 1560, AOP-Wiki
Upstream event: Reduced, PPARalpha
Downstream event: Reduced, HSD17B4 activity

Part of:
- NFE2/Nrf2 repression to steatosis (AOP 232)